Nitric Oxide
Drosophila melanogaster, Comparative Toxicogenomics Database, MeSH D009569

Effects on cell and tissue processes:
- Ellagic Acid inhibits the reaction [[Rotenone results in increased detection of oxidative stress] which results in increased abundance of Nitric Oxide] (PMID 37294177)
- [Rotenone results in increased detection of oxidative stress] which results in increased abundance of Nitric Oxide (PMID 37294177)
- [1-Methyl-4-phenyl-1,2,3,6-tetrahydropyridine affects nitric oxide metabolic process] which results in increased abundance of Nitric Oxide, in Body Regions (PMID 38423185)
- [hesperetin affects nitric oxide metabolic process] which results in decreased abundance of Nitric Oxide, in Body Regions (PMID 38423185)
- hesperetin inhibits the reaction [[1-Methyl-4-phenyl-1,2,3,6-tetrahydropyridine affects nitric oxide metabolic process] which results in increased abundance of Nitric Oxide], in Body Regions (PMID 38423185)
- [Hesperidin affects nitric oxide metabolic process] which results in decreased abundance of Nitric Oxide, in Body Regions (PMID 38423185)
- Hesperidin inhibits the reaction [[1-Methyl-4-phenyl-1,2,3,6-tetrahydropyridine affects nitric oxide metabolic process] which results in increased abundance of Nitric Oxide], in Body Regions (PMID 38423185)
- Levodopa affects the reaction [[1-Methyl-4-phenyl-1,2,3,6-tetrahydropyridine affects nitric oxide metabolic process] which results in increased abundance of Nitric Oxide], in Body Regions (PMID 38423185)
- [Sodium Benzoate affects nitric oxide metabolic process] which results in increased abundance of Nitric Oxide (PMID 37986221)
